PMCH
Organism: Homo sapiens

Complexes listed under this subunit:
- PMCH [Guide2Pharma; PMID 11404457, 10421367, 11375253]